Ameliorative Effect of Tocotrienols on Perimenopausal-Associated Osteoporosis—A Review
Ameliorative Effect of Tocotrienols on Perimenopausal-Associated Osteoporosis—A Review. Gengfan Liang, et al. Antioxidants (Basel). 2022 Nov;11(11):2179. PMC9686558, F3

NRF2-KEAP1-AREs signaling pathway and the effects of tocotrienols.

Text mining of the figure suggests these Homo sapiens genes: KEAP1, RBX1, CUL3, CAT
Text mining of the figure suggests these Mus musculus genes: Keap1, am, Rbx1, Cul3, 106821731, Cat
